Regulon: Zur regulon
Species: Geobacter uraniumreducens Rf4
Database: RegPrecise 3
Biological process: Zinc homeostasis
Effector: Zinc ion, (Zn2+)
Regulator family: FUR
Regulator locus tag: Gura_0045
Regulog: Zur - Desulfuromonadales
Regulator type: Transcription factor
Regulation mode: repressor
Size: 4 genes in 1 operons
Method: comparative genomics reconstruction; positions are relative to the first gene's start codon

Regulated operons:
- zur-znuA-znuC-znuB. Site: TAAAAAGAAATGATTTCTATTTA at -217 (score 7.9). Genes: zur (Gura_0045): Zinc uptake regulation protein Zur; znuA (Gura_0046): Zinc ABC transporter, periplasmic-binding protein ZnuA; znuC (Gura_0047): Zinc ABC transporter, ATP-binding protein ZnuC; znuB (Gura_0048): Zinc ABC transporter, inner membrane permease protein ZnuB.
